Organism: Homo sapiens
Source: CellTypist, cell subtype

Members (7):
CTAG2, DNTT, DUSP26, IGLL1, MME, OR2A25, VPREB1

Category: Pro-B cells